Possible Homo sapiens genes, matched automatically to the figure's text: ADCY1, ADCY2, ADCY3, ADCY4, ADCY5, ADCY6, ADCY7, ADCY8, ADCY9, ADCY10, KRT6B, KRT17, PCSK2, PKD2, CBX4, KRT16, PCSK1, ENPP1, PKD1, TPD52, PRKAR1A, PRKAR1B, PRKAR2A, PRKAR2B, PRKACA, PRKACB, PRKACG, PPA1, NPY4R, NPY4R2, ATP8A2, APRT, MFAP1, ALDH7A1, PDE2A, PDE9A, PDE10A, PDE11A, PDE1A, PDE1B, PDE1C, PDE3A, PDE3B, PDE4A, PDE4B, PDE4C, PDE4D, PDE6A, PDE6B, PDE6C, PDE7A, PDE7B, PDE8A, PDE8B

Caption: Schematics of cAMP/PKA regulation of polycystin-2. Hypothetical model of PKA regulation of PC2, based on the present findings in hST and the isolated protein, our previous results on PC1 dephosphorylation events on Ser-829 of PC2 (), and a local cAMP signaling pathway in primary cilia (). The cAMP production by local adenylyl cyclases (AC) activates PKA, which phosphorylates Ser-829 in the carboxyl terminus of PC2. This event in turn, increases channel open time, but not the conductive properties of the pore. Basal PC2 channel function in the hST is tightly coupled with phosphorylating/dephosphorylating events since alkaline phosphatase (AP) inhibits PC2 channel function and conversely, ortho-vanadate activates it. Possible feedback mechanisms include the triggering of Ca2+-dependent cAMP decreasing events elicited by its influx through the channel. Further, whenever present, PC1 facilitates the dephosphorylation of Ser-829 of PC2, by recruiting PP1α to the site (). The interaction between cAMP/PC2 in hST further suggests possible receptors and/or yet to be identified AKAPs in this preparation.
Paper: The cAMP Signaling Pathway and Direct Protein Kinase A Phosphorylation Regulate Polycystin-2 (TRPP2) Channel Function. María del Rocío Cantero, et al. J Biol Chem. 2015 Sep 25;290(39):23888-23896. PMC4583051, F5
Pathway figure: Schematics of cAMP/PKA regulation of polycystin-2
